MNXR99621: Formate transport in via proton symport

Reaction: PMF (MNXM01) [side 1] + formate (MNXM39) [side 1] = PMF (MNXM01) [side 2] + formate (MNXM39) [side 2]
Mass and charge balanced. Transport between compartments.
Compounds:
- PMF (MNXM01; mnx:PMF), H, charge 1, SMILES [H+]
- formate (MNXM39; chebi:15740), CHO2, charge -1, SMILES [H]C(=O)[O-]

The same reaction in each source database:
- BiGG FORt2 (Formate transport in via proton symport): Formate [cytosol] + H+ [cytosol] = Formate [extracellular] + H+ [extracellular]
- BiGG FORt2pp (Formate transport via proton symport (uptake only, periplasm)): Formate [cytosol] + H+ [cytosol] = Formate [periplasm] + H+ [periplasm]
- BiGG FORthi (Formate transport out via proton symport, chloroplast): Formate [cytosol] + H+ [cytosol] = Formate [chloroplast] + H+ [chloroplast]
- BiGG FORtmi (Formate transport out via proton symport, mitochondrial): Formate [cytosol] + H+ [cytosol] = Formate [mitochondrion] + H+ [mitochondrion]
- BiGG FORtxi (Formate transport out via proton symport, glyoxysomal): Formate [cytosol] + H+ [cytosol] = H+ [peroxisome] + Formate [peroxisome]
- Rhea 80887: formate(in) + H(+)(in) = formate(out) + H(+)(out)
- ModelSEED rxn05559 (formate transport in via proton symport; FORt2; formate transport out via proton symport; formate transport via proton symport (uptake only)): Formate [outside] + H+ [outside] = Formate [inside] + H+ [inside]
- ModelSEED rxn08524 (formate transport via proton symport (uptake only, periplasm); FORt2pp; formate transport in via proton symport; formate transport out via proton symport; formate transport via proton symport (uptake only)): Formate [outside] + H+ [outside] = Formate [inside] + H+ [inside]
- ModelSEED rxn34214 (formate transport out via proton symport; R_FORtgi; formate transport in via proton symport; formate transport via proton symport (uptake only)): Formate [outside] + H+ [outside] = Formate [inside] + H+ [inside]
- ModelSEED rxn34215 (formate transport out via proton symport; R_FORthi; formate transport in via proton symport; formate transport via proton symport (uptake only)): Formate [outside] + H+ [outside] = Formate [inside] + H+ [inside]
- ModelSEED rxn34216 (formate transport out via proton symport; R_FORtmi; formate transport in via proton symport; formate transport via proton symport (uptake only)): Formate [outside] + H+ [outside] = Formate [inside] + H+ [inside]
- ModelSEED rxn34459 (formate transport out via proton symport, glyoxysomal; R_FORtxi; formate transport in via proton symport; formate transport out via proton symport; formate transport via proton symport (uptake only)): Formate [outside] + H+ [outside] = Formate [inside] + H+ [inside]
- VMH FORt2: Formate [extracellular] + h [extracellular] => Formate [cytosol] + h [cytosol]
- VMH FORt2r: h [extracellular] + Formate [extracellular] => h [cytosol] + Formate [cytosol]
- VMH FORt2rpp: h [periplasm] + Formate [periplasm] => h [cytosol] + Formate [cytosol]
